NID2 (nidogen 2 (osteonidogen))
Signalling relations curated in SPIKE. Organism: Homo sapiens.

- Interacts with: SKIL (Y2H) [PMID 15231748]; LAMC1 (IP) [PMID 16189514]; HSPG2 (IP) [PMID 16713569]